MNXR181882: aldehyde dehydrogenase [NAD(P)+]

Reaction: NADH (MNXM10) + (8Z,11Z,14Z)-eicosatrienoate (MNXM1370278) = Palustradienal (MNXM7620) + NAD(+) (MNXM8) + H2O (WATER)
Not balanced or not checked.
Compounds:
- NADH (MNXM10; chebi:57945), C21H27N7O14P2, charge -2, SMILES NC(=O)C1=CN([C@@H]2O[C@H](COP(=O)([O-])OP(=O)([O-])OC[C@H]3O[C@@H](N4C=NC5=C4N=CN=C5N)[C@H](O)[C@@H]3O)[C@@H](O)[C@H]2O)C=CC1
- (8Z,11Z,14Z)-eicosatrienoate (MNXM1370278; chebi:71589), C20H33O2, charge -1, SMILES CCCCC/C=C\C/C=C\C/C=C\CCCCCCC(=O)[O-]
- Palustradienal (MNXM7620; chebi:81595), C20H30O, charge 0, SMILES CC(C)C1=CC2=C(CC1)[C@@]1(C)CCC[C@@](C)(C=O)[C@@H]1CC2
- NAD(+) (MNXM8; chebi:57540), C21H26N7O14P2, charge -1, SMILES NC(=O)C1=CC=C[N+]([C@@H]2O[C@H](COP(=O)([O-])OP(=O)([O-])OC[C@H]3O[C@@H](N4C=NC5=C4N=CN=C5N)[C@H](O)[C@@H]3O)[C@@H](O)[C@H]2O)=C1
- H2O (WATER; mnx:WATER), H2O, charge 0, SMILES [H]O[H]
EC numbers: 1.2.1.5 (aldehyde dehydrogenase [NAD(P)(+)])

The same reaction in each source database:
- ModelSEED rxn36571 (aldehyde dehydrogenase [NAD(P)+]; ALDEHYDE-DEHYDROGENASE-NADORNOP+-RXN.c.metaexp.CPD-8120_CPD-8716_NAD_NADH; ALDH; aldehyde:NAD(P)+ oxidoreductase): H2O + NAD + 2 H+ + Palustradienal = NADH + 8,11,14-Icosatrienoate
